Ankrah2021 - Genome scale metabolic model of Drosophila gut microbe Acetobacter tropicalis (BioModels MODEL2002040004): Pentose and glucuronate interconversions
Organism: Acetobacter tropicalis
5 reactions and 6 genes.

- L-Arabinose <-> L-Ribulose in the cytoplasm. L-arabinose isomerase (EC 5.3.1.4), encoded by AtDm6_0753.
- D-Xylose <-> D-Xylulose in the cytoplasm. Xylose isomerase (EC 5.3.1.5), encoded by AtDm6_0515.
- H2O + 2 Nicotinamide adenine dinucleotide + UDP glucose -> 3 H+ + 2 Nicotinamide adenine dinucleotide - reduced + UDP-D-glucuronate in the cytoplasm. UDPglucose 6-dehydrogenase (EC 1.1.1.22), encoded by AtDm6_0760.
- 2,5-Dioxopentanoate + H2O + Nicotinamide adenine dinucleotide phosphate -> 2-Oxoglutarate + 2 H+ + Nicotinamide adenine dinucleotide phosphate - reduced in the cytoplasm. 25DOPOX (EC 1.2.1.26), encoded by AtDm6_1679.
- D-Mannonate + Nicotinamide adenine dinucleotide <-> D-Fructuronate + H+ + Nicotinamide adenine dinucleotide - reduced in the cytoplasm. Mannonate oxidoreductase (EC 1.1.1.57), encoded by AtDm6_1150 or AtDm6_3449.